Triacetin
Homo sapiens, Comparative Toxicogenomics Database, MeSH D014215

Triacetin results in increased expression of mRNA:
- DDIT3 (PMID 21703327)

Interactions in context:
- [Biofuels co-treated with Triacetin] results in decreased expression of BCL2 mRNA (PMID 30738890)
- [Biofuels co-treated with Triacetin] results in decreased expression of CASP3 mRNA (PMID 30738890)
- [Biofuels co-treated with Triacetin] results in increased secretion of CXCL8 protein (PMID 30738890)
- [Biofuels co-treated with Triacetin] affects the expression of CYP1A1 mRNA (PMID 30738890)
- [Biofuels co-treated with Triacetin] affects the expression of HMOX1 mRNA (PMID 30738890)

Effects on cell and tissue processes:
- [Biofuels co-treated with Triacetin] results in increased cell death, in Bronchi, Epithelial Cells, Cells, Cultured (PMID 30738890)
- Triacetin results in decreased cellular metabolic process, in Lung, Epithelial Cells, Cell Line (PMID 30808901)
